Pathway: malonyl-CoA biosynthesis
Organism: Helicobacter pylori (strain P12)

Class: Lipid metabolism

Sub-pathway: malonyl-CoA from acetyl-CoA
Step 1 of 1: Acetyl-coenzyme A carboxylase carboxyl transferase subunit alpha, gene accA (HPP12_0564), UniProt B6JLE0, EC 2.1.3.15
  N(6)-carboxybiotinyl-L-lysyl-[protein] + acetyl-CoA = N(6)-biotinyl-L-lysyl-[protein] + malonyl-CoA [RHEA:54728]
  Location: Cytoplasm
  Evidence for the pathway: by sequence model
